(Phosphate)n (cpd11672) in ModelSEED biochemistry

formula HO10P3, charge -4, mass 254.0

Synonyms: (Phosphate)n+1; (Phosphate)n-1; (Polyphosphate)n; (Polyphosphate)n-1; Polyphosphate; [phosphate](n); [phosphate](n+1); [phosphate](n-1)

KEGG C00404, C00890

Consumed in:
- H2O + (Phosphate)n <=> 2 Oligophosphate (rxn15000, EC 3.6.1.10)
- H2O + (Phosphate)n <=> Phosphate (rxn15388, EC 3.6.1.11)
- H2O + (Phosphate)n <=> 2 Phosphate + H+ (rxn49477)